SEM1
Organism: Homo sapiens

Complexes listed under this subunit:
1. SEM1, PCID2 [PDB; PDB:3t5x]
2. BRCA2, SEM1, PALB2 [KEGG-MEDICUS]
3. BRCA2, SEM1, PALB2 [KEGG-MEDICUS]
4. MCM3AP, SEM1, PCID2 [PDB; PDB:8r7j]
5. MCM3AP, SEM1, DDX39B, PCID2 [PDB; PDB:8r7k, PDB:9dlp]
6. DSS1 complex: BRCA2, SEM1, INTS11, INTS5, INTS8, INTS4, LENG8, INTS2, INTS9, INTS7, INTS10, INTS6 [Compleat; PMID 16239144]
7. DSS1 complex: SAC3D1, BRCA2, SEM1, INTS11, INTS5, INTS8, INTS4, LENG8, INTS2, INTS9, INTS7, INTS10, INTS6 [CORUM; PMID 16239144]
8. integrator complex: SEM1, INTS3, INTS5, INTS8, INTS1, INTS12, INTS4, INTS2, INTS9, INTS7, INTS10, INTS6 [Compleat; PMID 16239144]
9.  TREX-2 transcription-export complex, CETN3 variant: CETN3, MCM3AP, SEM1, PCID2, ENY2 x2 [ComplexPortal; PMID 22307388, 3378895, 14755292; PDB:4DHX, PDB:3T5X]
10.  TREX-2 transcription-export complex, CETN2 variant: MCM3AP, CETN2, SEM1, PCID2, ENY2 x2 [ComplexPortal; PMID 22307388, 3378895, 14755292; PDB:4DHX, PDB:3T5X]